2-ethylhexyl 2,3,4,5-tetrabromobenzoate
Homo sapiens, Comparative Toxicogenomics Database, MeSH C576261

2-ethylhexyl 2,3,4,5-tetrabromobenzoate results in increased activity of protein:
- NR1I2, PPARG (PMID 27506419)

2-ethylhexyl 2,3,4,5-tetrabromobenzoate metabolite results in increased expression of mRNA:
- CYP3A4 (PMID 27506419)

2-ethylhexyl 2,3,4,5-tetrabromobenzoate results in increased expression of mRNA:
- CYP3A4 (PMID 27506419)

2-ethylhexyl 2,3,4,5-tetrabromobenzoate metabolite results in increased activity of protein:
- NR1I2 (PMID 27506419)

2-ethylhexyl 2,3,4,5-tetrabromobenzoate metabolite binds to protein:
- PPARG (PMID 25314719)

Interactions in context:
- [Industrial Waste results in increased abundance of 2-ethylhexyl 2,3,4,5-tetrabromobenzoate] which results in decreased expression of SERPINA7 protein (PMID 31454572)
- [Industrial Waste results in increased abundance of 2-ethylhexyl 2,3,4,5-tetrabromobenzoate] which results in decreased expression of THRA mRNA (PMID 31454572)

Effects on cell and tissue processes:
- 2-ethylhexyl 2,3,4,5-tetrabromobenzoate results in increased estrogen biosynthetic process, in Adrenal Glands, Cell Line, Tumor (PMID 24064184)
- 2-ethylhexyl 2,3,4,5-tetrabromobenzoate affects regulation of endocrine process, in Adrenal Glands, Cell Line, Tumor (PMID 24064184)
